RECON1: Ascorbate and Aldarate Metabolism
Organism: Homo sapiens
13 reactions and 13 genes.

- D-glucurono-6,3-lactone + 2 H2O + NAD+ → D-Glucarate + 3 H+ + NADH in the mitochondria. D-Glucuronolactone:NAD+ oxidoreductase, mitochondrial (EC 1.2.1.3), encoded by ALDH4A1 or ALDH4A1 or ALDH2 or ALDH1B1. MetaNetX MNXR100148.
- L-gulonate + H+ ⇌ L-Gulono-1,4-lactone + H2O in the endoplasmic reticulum. Gluconolactonase, endoplasmic reticulum (EC 3.1.1.17, 3.1.1.25), no gene assigned. Rhea 42519, 42518; KEGG R02933; MetaNetX MNXR100250.
- L-Gulono-1,4-lactone + NADP+ ⇌ D-glucurono-6,3-lactone + H+ + NADPH in the cytosol. Glucuronolactone reductase (EC 1.1.1.20), no gene assigned. MetaNetX MNXR100269.
- D-glucurono-6,3-lactone + 2 H2O + NAD+ → D-Glucarate + 3 H+ + NADH in the cytosol. D-Glucuronolactone:NAD+ oxidoreductase (EC 1.2.1.3), encoded by ALDH3B2 or ALDH9A1 or ALDH3A2 or ALDH1A2 or ALDH3B1 or ALDH1A3 or ALDH1A2 or ALDH1A1 or ALDH1A2 or ALDH3A1. MetaNetX MNXR100148.
- D-Glucuronate + H+ ⇌ D-glucurono-6,3-lactone + H2O in the endoplasmic reticulum. Uronolactonase, endoplasmic reticulum (EC 3.1.1.19), no gene assigned. MetaNetX MNXR105169.
- Dehydroascorbate + H2O → 2,3-Dioxo-L-gulonate + H+ in the cytosol. L-Dehydroascorbate lactonohydrolase (EC 3.1.1.17), no gene assigned. KEGG R04785; MetaNetX MNXR97151.
- 2,3-Dioxo-L-gulonate + H2O → CO2 + L-lyxonate in the cytosol. 2,3-dioxo-L-gulonate decarboxylase (L-lyxonate-forming) (EC 4.1.1.-), no gene assigned. MetaNetX MNXR97684.
- 2,3-Dioxo-L-gulonate + H2O → CO2 + L-Xylonate in the cytosol. 2,3-dioxo-L-gulonate decarboxylase (L-xylonate-forming) (EC 4.1.1.-), no gene assigned. MetaNetX MNXR97685.
- 2,3-Dioxo-L-gulonate + Hydrogen peroxide → 2 H+ + Oxalate + L-Threonate in the cytosol. 2,3-dioxo-L-gulonate:hydrogen peroxide oxireductase, no gene assigned. MetaNetX MNXR97686.
- 2,3-Dioxo-L-gulonate + H2O → L-Erythrulose + H+ + Oxalate in the cytosol. 2,3-dioxo-L-gulonate:hydrogen peroxide oxireductase, no gene assigned. MetaNetX MNXR97687.
- Dehydroascorbate + H+ + NADPH → L-Ascorbate + NADP+ in the cytosol. Dehydroascorbate reductase, encoded by GLRX2 or GLRX2 or GLRX. MetaNetX MNXR138206.
- L-Ascorbate + 2 H+ + 2 Superoxide anion → Dehydroascorbate + 2 Hydrogen peroxide in the cytosol. Ascorbic acid oxidase, no gene assigned. MetaNetX MNXR138066.
- Dehydroascorbate + 2 Reduced glutathione → L-Ascorbate + Oxidized glutathione in the cytosol. Glutathione dehydrogenase (dehydroascorbate reductase) (EC 1.8.5.1), no gene assigned. Rhea 24425, 24427; KEGG R01108; MetaNetX MNXR138490.

Genes: GLRX2, GLRX, ALDH3B2, ALDH9A1, ALDH3A2, ALDH1A2, ALDH3B1, ALDH1A3, ALDH1A1, ALDH3A1, ALDH4A1, ALDH2, ALDH1B1